17alpha,20alpha-dihydroxycholesterol:oxygen oxidoreductase (side-chain-cleaving)
KEGG reaction R04676

Equation:
17alpha,20alpha-Dihydroxycholesterol + 2 Oxygen + 4 H+ + 4 Reduced adrenal ferredoxin <=> 17alpha-Hydroxypregnenolone + 4-Methylpentanal + 3 H2O + 4 Oxidized adrenal ferredoxin

Compounds:
* H2O (C00001, H2O)
* Oxygen (C00007, O2)
* H+ (C00080, H)
* Reduced adrenal ferredoxin (C00662)
* Oxidized adrenal ferredoxin (C00667)
* 4-Methylpentanal (C02373, C6H12O)
* 17alpha-Hydroxypregnenolone (C05138, C21H32O3)
* 17alpha,20alpha-Dihydroxycholesterol (C05499, C27H46O3)

Substrate-product pairs:
* 17alpha-Hydroxypregnenolone / 17alpha,20alpha-Dihydroxycholesterol (RC01193)
* 4-Methylpentanal / 17alpha,20alpha-Dihydroxycholesterol (RC01543)

Pathways:
* Steroid hormone biosynthesis (map00140)

Enzymes:
* cholesterol monooxygenase (side-chain-cleaving) (EC 1.14.15.6)

Orthologs:
* cholesterol monooxygenase (side-chain-cleaving) (CYP11A, K00498): human CYP11A1

Comment:
* two-step reaction (similar to R04854+R03933)
